MNXR196293: reaction in the MetaNetX namespace

Reaction: isoeugenol + acetate + NADP(+) = (E)-coniferyl acetate + NADPH
Mass and charge balanced.
Compounds:
- isoeugenol (MNXM1368860; chebi:18224), C10H12O2, charge 0, SMILES CC=CC1=CC(OC)=C(O)C=C1
- acetate (MNXM26; chebi:30089), C2H3O2, charge -1, SMILES CC(=O)[O-]
- NADP(+) (MNXM5; chebi:58349), C21H25N7O17P3, charge -3, SMILES NC(=O)C1=CC=C[N+]([C@@H]2O[C@H](COP(=O)([O-])OP(=O)([O-])OC[C@H]3O[C@@H](N4C=NC5=C4N=CN=C5N)[C@H](OP(=O)([O-])[O-])[C@@H]3O)[C@@H](O)[C@H]2O)=C1
- (E)-coniferyl acetate (MNXM2997; chebi:47905), C12H14O4, charge 0, SMILES COC1=CC(/C=C/COC(C)=O)=CC=C1O
- NADPH (MNXM738702; chebi:57783), C21H26N7O17P3, charge -4, SMILES NC(=O)C1=CN([C@@H]2O[C@H](COP(=O)([O-])OP(=O)([O-])OC[C@H]3O[C@@H](N4C=NC5=C4N=CN=C5N)[C@H](OP(=O)([O-])[O-])[C@@H]3O)[C@@H](O)[C@H]2O)C=CC1
EC numbers: 1

The same reaction in each source database:
- SABIO-RK 12705: NADPH + Coniferyl acetate = NADP+ + Acetate + Isoeugenol
